Hypercholesterolemia (SMP0000209, PW000221)

Organism: Homo sapiens
Category: Metabolite Pathway / Disease

Description
Hypercholesterolemia, also called elevated cholesterol, is an autosomal dominant disorder caused by a defective LDLR gene. The LDLR gene codes for a receptor that binds to low-density lipoprotein which are carriers of cholesterol in the blood. The mutation on the LDLR gene causes the removal of cholesterol from the bloodstream to be limited, resulting in a buildup of cholesterol in the blood. This disorder is characterized by a large accumulation of cholesterol in the blood. Symptoms of the disorder include angina, tendon xanthomas increased risk of cardiac arrest. Treatment with atorvastatin, simvastatin or rosuvastatin, in combination with a heart healthy diet and regular exercise is very effective. It is estimated that hypercholesterolemia affects 1 in 500 individuals in most countries.

Reactions
1. 2 Acetyl-CoA <=> Acetoacetyl-CoA + Coenzyme A; catalysed by Acetyl-CoA acetyltransferase, cytosolic (ACAT2); EC 2.3.1.9; in Cytoplasm
2. Water + Acetoacetyl-CoA + Acetyl-CoA => 3-Hydroxy-3-methylglutaryl-CoA + Coenzyme A; in Cytoplasm
3. 3-Hydroxy-3-methylglutaryl-CoA + NADPH => NADP + Mevalonic acid + Coenzyme A; catalysed by 3-hydroxy-3-methylglutaryl-coenzyme A reductase (HMGCR); EC 1.1.1.34; in Endoplasmic Reticulum
4. Adenosine triphosphate + Mevalonic acid => Mevalonic acid-5P + Adenosine diphosphate; catalysed by Mevalonate kinase (MVK); EC 2.7.1.36; in Cytoplasm
5. Adenosine triphosphate + Mevalonic acid-5P => (S)-5-Diphosphomevalonic acid + Adenosine diphosphate; catalysed by Phosphomevalonate kinase (PMVK); EC 2.7.4.2; in Peroxisome
6. Adenosine triphosphate + (S)-5-Diphosphomevalonic acid => Carbon dioxide + Isopentenyl pyrophosphate + Adenosine diphosphate + Phosphate; catalysed by Diphosphomevalonate decarboxylase (MVD); EC 4.1.1.33; in Cytoplasm
7. Isopentenyl pyrophosphate <=> Dimethylallylpyrophosphate; catalysed by Isopentenyl-diphosphate Delta-isomerase 1 (IDI1); EC 5.3.3.2; in Peroxisome
8. Dimethylallylpyrophosphate + Isopentenyl pyrophosphate => Geranyl-PP + Pyrophosphate; catalysed by Farnesyl pyrophosphate synthase (FDPS), Geranylgeranyl pyrophosphate synthase (GGPS1); in Cytoplasm
9. Isopentenyl pyrophosphate + Geranyl-PP => Farnesyl pyrophosphate + Pyrophosphate; catalysed by Geranylgeranyl pyrophosphate synthase (GGPS1), Farnesyl pyrophosphate synthase (FDPS); in Cytoplasm
10. 2 Farnesyl pyrophosphate + NADPH => Squalene + 2 Pyrophosphate + NADP; catalysed by Squalene synthase (FDFT1); EC 2.5.1.21; in Endoplasmic Reticulum Membrane
11. Oxygen + Squalene + NADPH => Water + (S)-2,3-Epoxysqualene + NADP; catalysed by Squalene monooxygenase (SQLE); EC 1.14.13.132; in Endoplasmic Reticulum Membrane
12. (S)-2,3-Epoxysqualene => Lanosterol; catalysed by Lanosterol synthase (LSS); EC 5.4.99.7; in Cytoplasm
13. Lanosterol + NADPH <=> 24,25-Dihydrolanosterol + NADP; catalysed by Delta(24)-sterol reductase (DHCR24); EC 1.3.1.72; in Endoplasmic Reticulum Membrane
14. Lanosterol + 3 Oxygen + 3 NADPH => 4 Water + Formic acid + 4,4-Dimethylcholesta-8,14,24-trienol + 3 NADP; catalysed by Lanosterol 14-alpha demethylase (CYP51A1); EC 1.14.13.70; in Endoplasmic Reticulum Membrane
15. NADPH + 4,4-Dimethylcholesta-8,14,24-trienol => 4,4-Dimethyl-5a-cholesta-8,24-dien-3-b-ol + NADP; catalysed by Delta(14)-sterol reductase (TM7SF2); EC 1.3.1.70; in Endoplasmic Reticulum Membrane
16. 4,4-Dimethyl-5a-cholesta-8,24-dien-3-b-ol + 3 Oxygen + 3 NADPH => 4 Water + 4a-Methylzymosterol-4-carboxylic acid + 3 NADP; catalysed by Methylsterol monooxygenase 1 (MSMO1); EC 1.14.13.72; in Endoplasmic Reticulum Membrane
17. 4a-Methylzymosterol-4-carboxylic acid + NADP => Carbon dioxide + NADPH + 3-Keto-4-methylzymosterol; catalysed by Sterol-4-alpha-carboxylate 3-dehydrogenase, decarboxylating (NSDHL); EC 1.1.1.170; in Endoplasmic Reticulum Membrane
18. NADPH + 3-Keto-4-methylzymosterol => 4a-Methylzymosterol + NADP; catalysed by 3-keto-steroid reductase (HSD17B7); in Endoplasmic Reticulum Membrane
19. 4a-Methylzymosterol => Zymosterol intermediate 2; spontaneous; in Cytoplasm
20. Zymosterol intermediate 2 + NADPH => 5a-Cholest-8-en-3b-ol + NADP; catalysed by Delta(24)-sterol reductase (DHCR24); EC 1.3.1.72; in Endoplasmic Reticulum Membrane
21. Zymosterol intermediate 2 => 5a-Cholesta-7,24-dien-3b-ol; catalysed by 3-beta-hydroxysteroid-Delta(8),Delta(7)-isomerase (EBP); EC 5.3.3.5; in Endoplasmic Reticulum Membrane
22. 5a-Cholesta-7,24-dien-3b-ol + NADPH <=> Lathosterol + NADP; catalysed by Delta(24)-sterol reductase (DHCR24); EC 1.3.1.72; in Endoplasmic Reticulum Membrane
23. Oxygen + Lathosterol + NADPH <=> 2 Water + 7-Dehydrocholesterol + NADP; catalysed by Lathosterol oxidase (SC5D); EC 1.14.21.6; in Endoplasmic Reticulum Membrane
24. 7-Dehydrocholesterol => Vitamin D3; spontaneous; in Cytoplasm
25. 7-Dehydrocholesterol => 8-Dehydrocholesterol; spontaneous; in Cytoplasm
26. NADPH + 7-Dehydrocholesterol => Cholesterol + NADP; catalysed by 3-beta-hydroxysteroid-Delta(8),Delta(7)-isomerase (EBP); EC 5.3.3.5; in Endoplasmic Reticulum Membrane
27. Cholesterol + Fatty acid => Water + Cholesterol Ester; catalysed by Sterol O-acyltransferase 1 (SOAT1) in Peroxisome, Lysosomal acid lipase/cholesteryl ester hydrolase (LIPA); EC 3.1.1.13; in Lysosome
28. Lathosterol => 5a-Cholest-8-en-3b-ol; catalysed by 3-beta-hydroxysteroid-Delta(8),Delta(7)-isomerase (EBP); EC 5.3.3.5; in Endoplasmic Reticulum Membrane
29. 5a-Cholesta-7,24-dien-3b-ol => 7-Dehydrodesmosterol; in Cytoplasm
30. 7-Dehydrodesmosterol + NADPH <=> 7-Dehydrocholesterol + NADP; catalysed by Delta(24)-sterol reductase (DHCR24); EC 1.3.1.72; in Endoplasmic Reticulum Membrane
31. 7-Dehydrodesmosterol => Desmosterol; in Cytoplasm
32. Desmosterol + NADPH <=> Cholesterol + NADP; catalysed by Delta(24)-sterol reductase (DHCR24); EC 1.3.1.72; in Endoplasmic Reticulum Membrane
33. 4,4-Dimethyl-5a-cholesta-8,24-dien-3-b-ol + NADPH => 4,4-Dimethyl-5a-cholesta-8-en-3b-ol + NADP; catalysed by Delta(24)-sterol reductase (DHCR24); EC 1.3.1.72; in Endoplasmic Reticulum Membrane

Linked pathways
Butyrate Metabolism (SMP0000073) via Acetoacetyl-CoA; Valine, Leucine, and Isoleucine Degradation (SMP0000032) via Acetyl-CoA; Bile Acid Biosynthesis (SMP0000035) via Cholesterol; Fatty Acid Metabolism (SMP0000051) via Acetyl-CoA; Tryptophan Metabolism (SMP0000063) via Acetyl-CoA; Pyruvate Metabolism (SMP0000060) via Acetoacetyl-CoA, Acetyl-CoA; Steroidogenesis (SMP0000130) via Cholesterol

Proteins
Squalene monooxygenase (SQLE, Q14534); Lysosomal acid lipase/cholesteryl ester hydrolase (LIPA, P38571); Sterol O-acyltransferase 1 (SOAT1, P35610); Acetyl-CoA acetyltransferase, cytosolic (ACAT2, Q9BWD1); Lanosterol 14-alpha demethylase (CYP51A1, Q16850); Sterol-4-alpha-carboxylate 3-dehydrogenase, decarboxylating (NSDHL, Q15738); Squalene synthase (FDFT1, P37268); Methylsterol monooxygenase 1 (MSMO1, Q15800); Delta(14)-sterol reductase (TM7SF2, O76062); Lathosterol oxidase (SC5D, O75845); Lanosterol synthase (LSS, P48449); 3-keto-steroid reductase (HSD17B7, P56937); Farnesyl pyrophosphate synthase (FDPS, P14324); Geranylgeranyl pyrophosphate synthase (GGPS1, O95749); Mevalonate kinase (MVK, Q03426); Isopentenyl-diphosphate Delta-isomerase 1 (IDI1, Q13907); 3-beta-hydroxysteroid-Delta(8),Delta(7)-isomerase (EBP, Q15125); Delta(24)-sterol reductase (DHCR24, Q15392); Phosphomevalonate kinase (PMVK, Q15126); Diphosphomevalonate decarboxylase (MVD, P53602); 3-hydroxy-3-methylglutaryl-coenzyme A reductase (HMGCR, P04035)

Metabolites
(S)-2,3-Epoxysqualene; (S)-5-Diphosphomevalonic acid; 24,25-Dihydrolanosterol; 3-Hydroxy-3-methylglutaryl-CoA; 3-Keto-4-methylzymosterol; 4,4-Dimethyl-5a-cholesta-8,24-dien-3-b-ol; 4,4-Dimethyl-5a-cholesta-8-en-3b-ol; 4,4-Dimethylcholesta-8,14,24-trienol; 4a-Methylzymosterol; 4a-Methylzymosterol-4-carboxylic acid; 5a-Cholest-8-en-3b-ol; 5a-Cholesta-7,24-dien-3b-ol; 7-Dehydrocholesterol; 7-Dehydrodesmosterol; 8-Dehydrocholesterol; Acetoacetyl-CoA; Acetyl-CoA; Adenosine diphosphate; Adenosine triphosphate; Carbon dioxide; Cholesterol; Cholesterol Ester; Coenzyme A; Desmosterol; Dimethylallylpyrophosphate; Farnesyl pyrophosphate; Fatty acid; Formic acid; Geranyl-PP; Isopentenyl pyrophosphate; Lanosterol; Lathosterol; Mevalonic acid; Mevalonic acid-5P; NADP; NADPH; Oxygen; Phosphate; Pyrophosphate; Squalene; Vitamin D3; Water; Zymosterol intermediate 2

References
PMID 12436245, PMID 6524599, PMID 5097684, PMID 29083750, PMID 12602122, PMID 7911016, PMID 14702039, PMID 14574404, PMID 1358203